Amino Acids (Leucine) in Methanothermobacter thermautotrophicus str. Delta H
Subsystem of Casini2022 - genome scale metabolic model (iMTD22IC) of Methanothermobacter thermautotrophicus Delta H (BioModels MODEL2211290001), a genome-scale metabolic model of Methanothermobacter thermautotrophicus str. Delta H. It holds 6 reactions and 5 genes.

1. LeuA: 2-isopropylmalate synthase, EC 2.3.3.13
   3-Methyl-2-oxobutanoic acid, 3-methyl-2-oxobutanoate + Acetyl-CoA + H2O <=> alpha-Isopropylmalate, 3-Carboxy-3-hydroxy-4-methylpentanoate + Coenzyme A, CoA-SH + Intracellular proton, H+_c  (cytosol)
   Genes: ISG35_07060
   KEGG R01213

2. IPMI: 2-isopropylmalate hydratase, EC 4.2.1.33
   alpha-Isopropylmalate, 3-Carboxy-3-hydroxy-4-methylpentanoate <=> 2-Isopropylmaleate + H2O  (cytosol)
   Genes: ISG35_06610 and ISG35_06615
   KEGG R03968

3. IPMI: 3-isopropylmalate dehydratase, EC 4.2.1.33
   2-Isopropylmaleate + H2O <=> 3-Isopropylmalate, 3-Carboxy-2-hydroxy-4-methylpentanoate  (cytosol)
   Genes: ISG35_06610 and ISG35_06615
   KEGG R04001

4. LeuB: 3-isopropylmalate dehydrogenase, EC 1.1.1.85
   3-Isopropylmalate, 3-Carboxy-2-hydroxy-4-methylpentanoate + NAD+ <=> (2S)-2-Isopropyl-3-oxosuccinate, 3-Carboxy-4-methyl-2-oxopentanoate + Intracellular proton, H+_c + NADH  (cytosol)
   Genes: ISG35_06620
   KEGG R04426

5. 2-Oxo-4-methyl-3-carboxypentanoate decarboxylation, EC 1.1.1.85
   (2S)-2-Isopropyl-3-oxosuccinate, 3-Carboxy-4-methyl-2-oxopentanoate + Intracellular proton, H+_c <=> 4-Methyl-2-oxopentanoate + CO2  (cytosol)
   KEGG R01652

6. ilvE: branched-chain-amino-acid aminotransferase, Leucine transaminase, EC 2.6.1.42
   4-Methyl-2-oxopentanoate + L-Glutamate <=> 2-Oxoglutarate + L-Leucine  (cytosol)
   Genes: ISG35_06820
   KEGG R01090